OptFlux repository model iCY1106: Amino Acid Metabolism:Phenylalanine metabolism
Organism: an organism that the file does not name
5 reactions and 11 genes.

reaction | equation | compartment | EC | gene rule | PMID
phenylalanine 4-monooxygenase | oxygen + 5,6,7,8-tetrahydrobiopterin + l-phenylalanine => water + l-tyrosine + 6,7-Dihydrobiopterin | cytoplasm | 1.14.16.1 | (MA-112-263) or (MA-320-72) | -
phenylalanine degradation | water + nad+ + phenylacetaldehyde <=> 2 H+ + NADH + Phenylacetic acid | cytoplasm | 1.2.1.5 | MA-320-50 | -
L-aspartate:2-oxoglutarate aminotransferase | 2-oxoglutarate + l-phenylalanine <=> l-glutamate + phenylpyruvate | cytoplasm | 2.6.1.1, 2.6.1.5, 2.6.1.9, 2.6.1.57 | (MA-189-169) or (MA-112-65) or (MA-189-361) or (MA-270-196) or (MA-73-575) | -
Phenylpyruvate:oxygen oxidoreductase (hydroxylating,decarboxylating);4-hydroxyphenylpyruvate dioxygenase | oxygen + phenylpyruvate => carbon dioxide + 2-hydroxyphenylacetate | cytoplasm | 1.13.11.27 | MA-184-552 | -
L-aspartate:2-oxoglutarate aminotransferase | 2-oxoglutarate + l-phenylalanine <=> l-glutamate + phenylpyruvate | mitochondrion | 2.6.1.1 | (MA-334-14) or (MA-162-320) | -

Genes: MA-112-263, MA-320-72, MA-320-50, MA-189-169, MA-112-65, MA-189-361, MA-270-196, MA-73-575, MA-334-14, MA-162-320, MA-184-552